Reaction catalysed:
- N-acetylputrescine + H2O = putrescine + acetate
Rhea reactions: N-acetylputrescine + H2O = putrescine + acetate (RHEA:23412)
Cofactors recorded on its proteins: Zn(2+) (4)
Pathways recorded on its proteins:
- Amine and polyamine metabolism (4)

Swiss-Prot proteins (8 in 7 organisms):
- Burkholderia pseudomallei (strain 1710b): aphA (Q3JUN4)
- Danio rerio (Zebrafish) (Brachydanio rerio): hdac10 (F1QCV2)
- Homo sapiens (Human): HDAC10 (Q969S8)
- Mus musculus (Mouse): Hdac10 (Q6P3E7)
- Mycoplana ramosa (Mycoplana bullata): aphA (Q48935)
- Pseudomonas aeruginosa (strain ATCC 15692 / DSM 22644 / CIP 104116 / JCM 14847 / LMG 12228 / 1C / PRS 101 / PAO1): aphA (Q9I3T5), aphB (Q9I6H0)
- Rattus norvegicus (Rat): Hdac10 (Q569C4)

This is EC 3.5.1.62, acetylputrescine deacetylase.
Class: Hydrolases (EC 3.-.-.-) > Acting on carbon-nitrogen bonds, other than peptide bonds (EC 3.5.-.-) > In linear amides (EC 3.5.1.-)
Comments:
- The enzyme from Micrococcus luteus also acts on N(8)-acetylspermidine and acetylcadaverine, but more slowly.
